Relations of Homo sapiens PTBP1 in PhosphoSitePlus, through Pathway Commons

PTBP1 has its phosphorylation controlled by PRKACA [PMID 12851456, 18491316, 18669648, 21712546, 22617229, 23186163 and 3 more]; STK11 [PMID 20068231, 23911959, 26506913, 32645325, 35115536].